kaempferide 3-O-beta-D-glucopyranosyl -(1->2)-O-alpha-L-rhamnoside (cpd33143) in ModelSEED biochemistry

formula C28H31O15, charge -1, mass 608.552; SMILES COc1ccc(-c2oc3cc([O-])cc(O)c3c(=O)c2O[C@@H]2O[C@H](CO[C@@H]3O[C@@H](C)[C@H](O)[C@@H](O)[C@H]3O)[C@@H](O)[C@H](O)[C@H]2O)cc1; InChIKey XALLBOXWXDZADT-YHSXZBFWSA-M

Synonyms: kaempferide 3-O-[alpha-L-rhamnosyl-(1->6)]-beta-D-glucopyranoside; kaempferol 3-O-(rhamnosyl)-glucopyranoside; kaempferol 3-glucopyranosyl-2'-rhamnoside

MetaCyc CPD-14962

Formed in:
- UDP-L-rhamnose + kaempferide 3-O-glucoside <=> UDP + H+ + kaempferide 3-O-beta-D-glucopyranosyl -(1->2)-O-alpha-L-rhamnoside (rxn46697)
Consumed in:
- UDP-glucose + kaempferide 3-O-beta-D-glucopyranosyl -(1->2)-O-alpha-L-rhamnoside <=> UDP + H+ + kaempferide 3-O-beta-D-glucopyranosyl-(1->2)-O-[alpha-L-rhamnopyranosyl-(1->6)]-beta-D-glucopyranoside (rxn45380)